cis-Chlorobenzene dihydrodiol + NADP+ <=> Tetrachlorocatechol + NADPH + H+
KEGG reaction R09133

## Equation
cis-Chlorobenzene dihydrodiol + NADP+ <=> Tetrachlorocatechol + NADPH + H+

## Compounds
* NADPH (C00005, C21H30N7O17P3)
* NADP+ (C00006, C21H29N7O17P3)
* H+ (C00080, H)
* cis-Chlorobenzene dihydrodiol (C18238, C6H4Cl4O2)
* Tetrachlorocatechol (C18240, C6H2Cl4O2)

## Substrate-product pairs
* NADPH / NADP+ (RC00001)
* cis-Chlorobenzene dihydrodiol / Tetrachlorocatechol (RC00057)

## Pathways
* Chlorocyclohexane and chlorobenzene degradation (map00361)
* Microbial metabolism in diverse environments (map01120)
* Degradation of aromatic compounds (map01220)

## Enzymes
* (EC 1.3.1.-)

## Comment
* cis-chlorobenzene dihydrodiol dehydrogenase
